GBA1 (glucosidase, beta, acid)
Signalling relations curated in SPIKE. Organism: Homo sapiens.

- Interacts with: PSAP (IP) [PMID 16713569]; LAMP1 [PMID 20148966]